MNXR174734: monosaccharide-transporting ATPase

Reaction: alpha-D-rhamnose [side 1] + H(+) [side 1] + ADP [side 1] + phosphate [side 1] = alpha-D-rhamnose [side 2] + ATP [side 1] + H2O [side 1]
Mass and charge balanced. Transport between compartments.
Compounds:
- alpha-D-rhamnose (MNXM15899; chebi:63152), C6H12O5, charge 0, SMILES C[C@H]1O[C@H](O)[C@@H](O)[C@@H](O)[C@@H]1O
- H(+) (MNXM1; mnx:PROTON), H, charge 1, SMILES [H+]
- ADP (MNXM40333; chebi:456216), C10H12N5O10P2, charge -3, SMILES NC1=NC=NC2=C1N=CN2[C@@H]1O[C@H](COP(=O)([O-])OP(=O)([O-])[O-])[C@@H](O)[C@H]1O
- phosphate (MNXM9; chebi:43474), HO4P, charge -2, SMILES [H]OP(=O)([O-])[O-]
- ATP (MNXM3; chebi:30616), C10H12N5O13P3, charge -4, SMILES NC1=NC=NC2=C1N=CN2[C@@H]1O[C@H](COP(=O)([O-])OP(=O)([O-])OP(=O)([O-])[O-])[C@@H](O)[C@H]1O
- H2O (WATER; mnx:WATER), H2O, charge 0, SMILES [H]O[H]
EC numbers: 3.6.3.17 (Transferred entry: 7.5.2.8)

The same reaction in each source database:
- ModelSEED rxn18412 (monosaccharide-transporting ATPase; 3.6.3.17-RXN.ce.metaexp.CPD-13829_CPD-13829; ATP phosphohydrolase (monosaccharide-importing)): H2O [inside] + ATP [inside] + D-Rhamnose [outside] = ADP [inside] + Phosphate [inside] + H+ [inside] + D-Rhamnose [inside]
